A drug

[Properties]
Formula: C19H23ClN2
Exact mass: 314.1550
Mol weight: 314.85

[Efficacy]
Antiallergic, H1 receptor antagonist

[Targets]
HRH1

[Pathways of the targets]
Neuroactive ligand-receptor interaction (hsa04080)
Inflammatory mediator regulation of TRP channels (hsa04750)

[Class]
Anti-allergic agent
DG01557  Histamine receptor antagonist
DG01482  Histamine receptor H1 antagonist

Name of this drug: Homochlorcyclizine (INN)
KEGG drug D08041

[Classification]
Drug groups > Anti-allergic agent > DG01557  Histamine receptor antagonist > DG01482  Histamine receptor H1 antagonist > DG01328  Homochlorcyclizine
Target-based classification of drugs > G Protein-coupled receptors > Rhodopsin family > Histamine > HRH1

[Comment]
Chemical structure group: DG01328

[Cross-references]
CAS: 848-53-3
PubChem: 96024734
LigandBox: D08041
NIKKAJI: J7.141B
